Curated chemical-gene interactions, Comparative Toxicogenomics Database
Organism: organism not stated

Interactions in context:
- the compound binds to and results in increased activity of AHR protein (PMID 24389113)

Compound: iprodione (MeSH C033148)
